PAX2: pathway-derived functional interactions
Reactome functional interaction network. Organism: Homo sapiens.

- PAX2 acts on [expression control] TP53.
- PAX2 acts on and is inhibited (-) by [activation, inhibition] FOXC1, FOXC2, HOXA6, ROBO2, SLIT2.
- PAX2 is acted on by [expression control] CTBP2, EGR1, TCF12.
- PAX2 is functionally linked, without direction, to [same complex, same reaction, shared input] GATA3.
- PAX2 is functionally linked, without direction, to [same complex, shared input] EYA1, HOXA11, HOXC11, HOXD11.
- PAX2 is functionally linked, without direction, to [same reaction] CTNNB1, EMX2, FGF2, HOXB4, ITGA8, ITGB1, LHX1, NPNT, OSR1, PAX8, SIX1, WNT11.